Protein: Hoxb9 (homeobox B9)
Organism: Mus musculus
Source: PhosphoSitePlus regulatory sites
Protein type: DNA-binding
UniProt: P20615

Modified sites with a known effect (1):
- T133 phosphorylation: GELLKQGtPEYSLET | domain Hox9_act | function: protein degradation; ubiquitination | process: carcinogenesis, inhibited; cell motility, inhibited; transcription, inhibited; signaling pathway regulation | note: regulates the AMPK-HOXB9-KRAS pathway | PMID 36001969
